Caption: Biosynthetic pathway of rosin, rosavin and rosarin (György )
Paper: Biotechnological approaches to enhance salidroside, rosin and its derivatives production in selected Rhodiola spp. in vitro cultures. Marta Grech-Baran, et al. Phytochem Rev. 2015;14(4):657-674. PMC4513219, F2
Pathway figure: Biosynthetic pathway of rosin, rosavin and rosarin (György )
